Complex: 6S-nuclear aryl hydrocarbon (Ah) receptor ligand-activated complex
Species: Mus musculus
Database: CORUM
Description: Arnt contains a basic helix-loop-helix motif, which may be responsible for interacting with both the XRE (xenobiotic responsive element) and the ligand-binding subunit.
Functions: regulation of RNA biosynthetic process; regulation of transcription, DNA-templated; DNA binding; signaling; detection of chemical stimulus; response to chemical; nucleus
Purification: coimmunoprecipitation
Reference: PMID 1317062

Subunits (2):
- Arnt (aryl hydrocarbon receptor nuclear translocator): Aryl hydrocarbon receptor nuclear translocator
- Ahr (aryl-hydrocarbon receptor): Aryl hydrocarbon receptor
